Organism: Oryctolagus cuniculus
Source: CORUM 5.0

Subunits:
- 
- DAG1
- SGCA
- SGCB
- SGCD
- SNTA1
- SSPN

Complex: Dystrophin-glycoprotein complex DGC, skeletal muscle